L-proline biosynthesis in Shouchella clausii (strain KSM-K16) (Alkalihalobacillus clausii)

Class: Amino-acid biosynthesis

Sub-pathway: L-glutamate 5-semialdehyde from L-glutamate
Step 1 of 2: Glutamate 5-kinase, gene proB (ABC1767), UniProt Q5WH53, EC 2.7.2.11
  L-glutamate + ATP = L-glutamyl 5-phosphate + ADP [RHEA:14877]
  Location: Cytoplasm
  Evidence for the pathway: by sequence model
Step 2 of 2: Gamma-glutamyl phosphate reductase, gene proA (ABC1766), UniProt Q5WH54, EC 1.2.1.41
  L-glutamate 5-semialdehyde + phosphate + NADP(+) = L-glutamyl 5-phosphate + NADPH + H(+) [RHEA:19541]
  Location: Cytoplasm
  Evidence for the pathway: by sequence model
